MNXR177058: RXN-8041.c

Reaction: 2-Hydroxy-6-oxo-hept-2,4-dienoate + H(+) = O2 + 4-methylcatechol
Mass and charge balanced.

The same reaction in each source database:
- ModelSEED rxn24579 (RXN-8041.c): O2 + 4-Methylcatechol = H+ + 2-Hydroxy-6-oxo-hept-2,4-dienoate
